Pathway figure: PIM biosynthetic pathway in mycobacteria
Paper: The Phosphatidyl-myo-Inositol Mannosyltransferase PimA Is Essential for Mycobacterium tuberculosis Growth In Vitro and In Vivo. Francesca Boldrin, et al. J Bacteriol. 2014 Oct;196(19):3441-3451. PMC4187664, F1

Caption: PIM biosynthetic pathway in mycobacteria. The major PIM species have two (PIM2) or six (PIM6) mannose residues with different degrees of acylation. PIM2 species account for ∼4.5% of the total phospholipids, whereas the abundance of PIM6 species is ∼10 to 30% the level of PIM2 species (). Two pathways have been proposed for the biosynthesis of Ac1PIM2 in the cytoplasmic phase of the plasma membrane. Recent analysis suggests that the sequence PI → PIM1 → PIM2 → Ac1PIM2 is favored. According to this model, the mannosyltransferase PimA acts first, followed by PimB′ and then the acyltransferase AcylT1 (). R1, R2, and R3 represent fatty acyl chains. In Mycobacterium bovis BCG, major acyl forms contain two palmitic acid residues (C16) and one tuberculostearic acid residue (10-methyloctadecanoate, C19) (, ). PimC, a GDP-Man-dependent enzyme, has been proposed to catalyze the third step of the PIM pathway. However, homologs of this enzyme are missing in other mycobacterial strains. It is believed that either PIM2, Ac1PIM2, or Ac1PIM3 is flipped from the cytoplasmic side to the periplasmic leaflet of the plasma membrane (). The mannosyltransferases involved in the biosynthesis of Ac1PIM3 to Ac1PIM6 are dependent on polyprenol-phosphate-mannose (PPM) rather than GDP-Man as the mannose donor. PimE is the only PPM-dependent mannosyltransferase involved in PIM biosynthesis identified to date, transferring a mannose residue to Ac1PIM4 to form Ac1PIM5 (). n.d., not determined.
